A compound

Properties
- Formula: C21H31FO3
- Exact mass: 350.2257
- Mol weight: 350.4674

The compound described above: 9-Fluoro-11beta,17beta-dihydroxy-2,17-dimethylandrost-4-en-3-one
KEGG compound C15113

Cross-references
- PubChem:
- ChEBI:
- NIKKAJI:
